pectin degradation locus of Bacteroides ovatus (PUL0416)
========================================================

Experimentally studied polysaccharide utilization locus (dbCAN-PUL).
Substrate: pectin
Direction: degradation
Organism: Bacteroides ovatus
Genome: AAXF02000045.1, 159078-179453
Loci: BACOVA_01792-BACOVA_01803
Evidence: microarray
PMID: 22205877
CAZyme families: CE20
Paper: Recognition and degradation of plant cell wall polysaccharides by two human gut symbionts. 22205877, PLoS Biol. 2011 Dec;9(12):e1001221. doi: 10.1371/journal.pbio.1001221. Epub 2011 Dec 20.

Symbiotic bacteria inhabiting the human gut have evolved under intense pressure to utilize complex carbohydrates, primarily plant cell wall glycans in our diets. These polysaccharides are not digested by human enzymes, but are processed to absorbable short chain fatty acids by gut bacteria. The Bacteroidetes, one of two dominant bacterial phyla in the adult gut, possess broad glycan-degrading abilities. These species use a series of membrane protein complexes, termed Sus-like systems, for catabolism of many complex carbohydrates. However, the role of these systems in degrading the chemically diverse repertoire of plant cell wall glycans remains unknown. Here we show that two closely related human gut Bacteroides, B. thetaiotaomicron and B. ovatus, are capable of utilizing nearly all of the major plant and host glycans, including rhamnogalacturonan II, a highly complex polymer thought to be recalcitrant to microbial degradation. Transcriptional profiling and gene inactivation experiments revealed the identity and specificity of the polysaccharide utilization loci (PULs) that encode individual Sus-like systems that target various plant polysaccharides. Comparative genomic analysis indicated that B. ovatus possesses several unique PULs that enable degradation of hemicellulosic polysaccharides, a phenotype absent from B. thetaiotaomicron. In contrast, the B. thetaiotaomicron genome has been shaped by increased numbers of PULs involved in metabolism of host mucin O-glycans, a phenotype that is undetectable in B. ovatus. Binding studies of the purified sensor domains of PUL-associated hybrid two-component systems in conjunction with transcriptional analyses demonstrate that complex oligosaccharides provide the regulatory cues that induce PUL activation and that each PUL is highly specific for a defined cell wall polymer. These results provide a view of how these species have diverged into different carbohydrate niches by evolving genes that target unique suites of available polysaccharides, a theme that likely applies to disparate bacteria from the gut and other habitats.

Genes in order:

BACOVA_01792, 1-1875 (+): hypothetical protein
BACOVA_01793, 1920-3017 (+): hypothetical protein
BACOVA_01794, 3023-4426 (+): transporter, TC 2.A.1.1.55
BACOVA_01795, 4467-5630 (+): hypothetical protein
BACOVA_01796, 5683-8907 (+): transporter, TC 1.B.14.6.2
BACOVA_01797, 8926-10587 (+): hypothetical protein
BACOVA_01798, 10606-12303 (+): hypothetical protein
BACOVA_01799, 12394-13392 (+): hypothetical protein
BACOVA_01800, 13446-14849 (+): hypothetical protein
BACOVA_01801, 14872-16305 (+): hypothetical protein
BACOVA_01802, 16274-18967 (+): CAZyme, CE20
BACOVA_01803, 18964-20376 (+): hypothetical protein